Pathway figure: Proposed mechanism by which PPP2R1B regulates CRC cells metastasis promotes CRC cells Oxaliplatin sensitivity by MAPK/ERK signaling pathway
Paper: PPP2R1B abolishes colorectal cancer liver metastasis and sensitizes Oxaliplatin by inhibiting MAPK/ERK signaling pathway. Wei Liu, et al. Cancer Cell Int. 2024;24(NA). PMC10908207, F8

Caption: The proposed mechanism by which PPP2R1B regulates CRC cells metastasis promotes CRC cells Oxaliplatin sensitivity by MAPK/ERK signaling pathway. PPP2R1B binds to p-ERK and induce dephosphorylation of p-ERK
